# TRPC1-STIM1-ORAI1 complex

Organism: Homo sapiens
Source: CORUM
Cell line: Salivary gland cells
Purification: coimmunoprecipitation; pull down
Reference: PMID 17224452

The results show that all three proteins are essential for generation of TRPC1-SOC channels (store-operated calcium channels). The dynamic assembly of a TRPC1-STIM1-Orai1 complex is involved in activation of Ca2+ entry.

Subunits (3):
- ORAI1 (ORAI calcium release-activated calcium modulator 1): Calcium release-activated calcium channel protein 1
- STIM1 (stromal interaction molecule 1): Stromal interaction molecule 1
- TRPC1 (transient receptor potential cation channel subfamily C member 1): Short transient receptor potential channel 1

Functions: store-operated calcium entry; monoatomic ion channel activity; plasma membrane; calcium ion transport; response to calcium ion
